Pathway figure: Normal metabolic process of bile acids
Paper: Metabolic disorders in polycystic ovary syndrome: from gut microbiota biodiversity to clinical intervention. Jiyuan Li, et al. Front Endocrinol (Lausanne). 2025;16(NA). PMC12066289, F2

Caption: The normal metabolic process of bile acids. This figure is made by Figdraw. As shown in the figure, it primarily illustrates the metabolic pathway of bile acids in a normal organism, which requires the synergistic actions of the liver, intestines, and gut microbiota
